A mathematical model (Mus musculus)

Compartments: cell (size 1) GO:0005623; cellsurface (size 1) GO:0009986; medium (size 1) BTO:0000316

Species
- EpoR [cellsurface]: initial 76; UniProt P14753 Epor; KEGG K05079
- SAv [medium]: initial 999.293; UniProt P22629
- SAv_EpoR [cellsurface]: initial 0; UniProt P14753 Epor; UniProt P22629
- SAv_EpoRi [cell]: initial 0; UniProt P14753 Epor; UniProt P22629
- dSAve [medium]: initial 0
- dSAvi [cell]: initial 0

Reactions
1. reaction_1 (biochemical reaction): (nothing) => EpoR [cellsurface]
   rate = kt * Bmax_SAv * cell
   GO:0032800
2. reaction_2 (degradation): EpoR [cellsurface] => (nothing)
   rate = kt * EpoR * cell
   GO:0032801
3. reaction_3 (non-covalent binding): SAv [medium] + EpoR [cellsurface] => SAv_EpoR [cellsurface]
   rate = kon_SAv * SAv * EpoR * cell
   GO:0005102, GO:0005128
4. reaction_4 (dissociation): SAv_EpoR [cellsurface] => SAv [medium] + EpoR [cellsurface]
   rate = koff_SAv * SAv_EpoR * cell
   GO:0043241
5. reaction_5 (transport): SAv_EpoR [cellsurface] => SAv_EpoRi [cell]
   rate = kt * SAv_EpoR * cell
   GO:0015031
6. reaction_6 (dissociation): SAv_EpoRi [cell] => SAv [medium]
   rate = kex_SAv * SAv_EpoRi * cell
   GO:0043241
7. reaction_7 (degradation): SAv_EpoRi [cell] => dSAvi [cell]
   rate = kdi * SAv_EpoRi * cell
   GO:0030163
8. reaction_8 (degradation): SAv_EpoRi [cell] => dSAve [medium]
   rate = kde * SAv_EpoRi * cell
   GO:0030163

Rules and equations
- SAv_cells = SAv_EpoRi + dSAvi
- SAv_medium = SAv + dSAve

Parameters
Bmax_SAv = 76 pM; kde = 0.0164042 per minute; kdi = 0.00317871 per minute; kex_SAv = 0.01101 per minute; koff_SAv = 0.00679946 per minute; kon_SAv = 2.29402e-06 per minute per pM; kt = 0.0329366 per minute

This is becker2 (SBML model, repository ICB-DCM/solverstudy).

Organism: Mus musculus